Organism: Bacillus subtilis (strain 168)

Sub-pathway: heme A from heme O
Step 1 of 1: Heme A synthase, gene ctaA (BSU14870), UniProt P12946, EC 1.17.99.9
  Fe(II)-heme o + 2 A + H2O => Fe(II)-heme a + 2 AH2 [RHEA:63388] PMID:15236569, PMID:16321940
  Cofactors: heme b
  Location: Cell membrane; Multi-pass membrane protein
  Function: Catalyzes the conversion of heme O to heme A by two successive hydroxylations of the methyl group at C8. The first hydroxylation forms heme I, the second hydroxylation results in an unstable dihydroxymethyl group, which spontaneously dehydrates, resulting in the formyl group of heme A.
  Evidence for the pathway: experimental (PMID:12206660, PMID:7961419)

Pathway: heme A biosynthesis (porphyrin-containing compound metabolism) in Bacillus subtilis (strain 168).
